Organism: Homo sapiens

Complexes listed under this subunit:
1. [this subunit] x4 [PDB; PDB:4n32, PDB:7wz8, PDB:4n33, PDB:4ak8, PDB:3p5d, PDB:5g6u, PDB:4n36, PDB:3p5h]

Subunit: CD207